Organism: Escherichia coli
Category: Drug Action

Description
Ceftolozane is a cephalosporin antibiotic used to treat complicated intra-abdominal infections in combination with metronidazole, complicated urinary tract infections, and hospital-acquired pneumonia. Ceftolozane exerts bactericidal activities against susceptible gram-negative and gram-positive infections by interfering with bacterial cell wall synthesis. When it is combined with tazobactam, it exerts further activity against beta-lactamase enzyme producing bacteria, which are normally resistant to beta-lactam antibiotics and interfere with infection treatment. Ceftolozane exhibits an anti-bacterial mechanism of action. It works by binding to and inhibiting bacterial penicillin-binding proteins (PBPs). Upon binding to PBPs, ertapenem inhibits bacterial cell wall synthesis by interfering with the lengthening and strengthening of the peptidoglycan portion of the cell wall, thereby inhibiting cell wall synthesis.

Proteins
Penicillin-binding protein 1A (mrcA, P02918)

Compounds and other labels in the diagram
D-Alanine; D-Aspartic acid; Penicillin; Peptide

References
PMID 29126136, PMID 32119447, PMID 29039729

Pathway: Ceftolozane Action Pathway (PW176956)